MKLN1-AS (Homo sapiens): relations recorded in Comparative Toxicogenomics Database

MKLN1-AS is affected by Lactic Acid [PMID 30851411]; acrylamide [PMID 32763439]; aristolochic acid A [PMID 33212167]; bisphenol A [PMID 27685785]; propofol [PMID 35238236].